SORD: innate immunity interactions
Curated in InnateDB. Organism: Homo sapiens.

SORD interacts with EGR1 (physical association; SORD dna). chromatin immunoprecipitation assay, prostate cancer cell line, PMID 19032775